Reaction: alpha-D-glucosiduronate glucuronohydrolase
KEGG reaction R01480

Equation:
alpha-D-Glucuronoside + H2O <=> Alcohol + D-Glucuronate

Compounds:
- H2O (C00001, H2O)
- Alcohol (C00069, HOR)
- D-Glucuronate (C00191, C6H10O7)
- alpha-D-Glucuronoside (C06370, C6H9O7R)

Substrate-product pairs:
- Alcohol / alpha-D-Glucuronoside (RC00529)
- D-Glucuronate / alpha-D-Glucuronoside (RC00530)

Enzymes:
- alpha-glucuronidase (EC 3.2.1.139)

Comment:
- general reaction

Cross-references:
- RHEA: 20008
